Boschniakine
KEGG compound C09915
Also called: (R)-6,7-Dihydro-7-methyl-5H-2-pyrindine-4-carbaldehyde

Properties:
* Formula: C10H11NO
* Exact mass: 161.0841
* Mol weight: 161.20

Cross-references:
* CAS: 18070-40-1
* PubChem: 12101
* ChEBI: 3157
* KNApSAcK: C00001964
* J-GLOBAL: J15.425C
